MNXR192996: reaction in the MetaNetX namespace

Reaction: UDP (MNXM1102128) + MMFT-7 (MNXM1132287) + H(+) (MNXM1) = MMFT-6 (MNXM1132286) + UDP-alpha-D-glucose (MNXM1364019)
Mass and charge balanced.
Compounds:
- UDP (MNXM1102128; chebi:58223), C9H11N2O12P2, charge -3, SMILES O=C1C=CN([C@@H]2O[C@H](COP(=O)([O-])OP(=O)([O-])[O-])[C@@H](O)[C@H]2O)C(=O)N1
- MMFT-7 (MNXM1132287; metacycM:CPD-22897), C56H87NO38, charge 0, SMILES CO[C@H]1[C@H](O[C@H]2[C@H](O)[C@@H](O)[C@H](OC3=CC=C(CC4NC(=O)C(=O)C4(C)C)C=C3)O[C@@H]2CO)O[C@H](CO)[C@@H](O[C@@H]2O[C@H](CO)[C@@H](O[C@@H]3O[C@H](CO)[C@@H](O[C@@H]4O[C@H](CO)[C@@H](O[C@@H]5O[C@H](CO)[C@@H](O[C@@H]6O[C@H](CO)[C@@H](O)[C@H](O)[C@H]6O)[C@H](O)[C@H]5O)[C@H](O)[C@H]4O)[C@H](O)[C@H]3O)[C@H](O)[C@H]2O)[C@@H]1O
- H(+) (MNXM1; mnx:PROTON), H, charge 1, SMILES [H+]
- MMFT-6 (MNXM1132286; metacycM:CPD-22896), C50H77NO33, charge 0, SMILES CO[C@H]1[C@H](O[C@H]2[C@H](O)[C@@H](O)[C@H](OC3=CC=C(CC4NC(=O)C(=O)C4(C)C)C=C3)O[C@@H]2CO)O[C@H](CO)[C@@H](O[C@@H]2O[C@H](CO)[C@@H](O[C@@H]3O[C@H](CO)[C@@H](O[C@@H]4O[C@H](CO)[C@@H](O[C@@H]5O[C@H](CO)[C@@H](O)[C@H](O)[C@H]5O)[C@H](O)[C@H]4O)[C@H](O)[C@H]3O)[C@H](O)[C@H]2O)[C@@H]1O
- UDP-alpha-D-glucose (MNXM1364019; chebi:58885), C15H22N2O17P2, charge -2, SMILES O=C1C=CN([C@@H]2O[C@H](COP(=O)([O-])OP(=O)([O-])O[C@H]3O[C@H](CO)[C@@H](O)[C@H](O)[C@H]3O)[C@@H](O)[C@H]2O)C(=O)N1
EC numbers: 2.4.1.M64

The same reaction in each source database:
- MetaCyc RXN-21258: UDP-alpha-D-glucose + MMFT-6 => MMFT-7 + UDP + H+
